A glycan

[Properties]
* Mass: 1501.3
* Composition: (Gal)3 (GalNAc)1 (GlcNAc)2 (Neu5Gc)1 (S)1

Name of this glycan: (Gal)3 (GalNAc)1 (GlcNAc)2 (Neu5Gc)1 (S)1
KEGG glycan G02800

[Cross-references]
* CCSD
* GlyTouCan: G52217QW
* JCGGDB: JCGG-STR009750
